ADRA1B-RAB9A complex, sphingosine 1-phosphate-stimulated
Homo sapiens, CORUM

The Rab GTPase family controls endocytosis, vesicular trafficking, and endosomal fusion. Among their properties is the differential distribution of its members on the surface of various organelles. In the endocytic pathway, Rab5 controls traffic from the plasma membrane to early endosomes, whereas Rab4 and Rab11 regulate rapid and slow recycling from early endosomes to the plasma membrane, respectively. Moreover, Rab7 and Rab9 regulate the traffic from late endosomes to lysosomes and recycling to the trans-Golgi. When alpha1B-adrenergic receptors were stimulated with noradrenaline (norepinephrine), the receptors interacted with proteins present in early endosomes, such as the early endosomes antigen 1, Rab5, Rab4, and Rab11 but not with late endosome markers, such as Rab9 and Rab7. In contrast, sphingosine 1-phosphate stimulation induced rapid and transient alpha1B-adrenergic receptor interaction of relatively small magnitude with Rab5 and a more pronounced and sustained one with Rab9; interaction was also observed with Rab7 (PMID: 25799564).

Functions: endocytosis; G protein-coupled receptor signaling pathway; receptor internalization; adrenergic receptor signaling pathway
Cell line: HEK293 cells
Purification: coimmunoprecipitation; fluorescent resonance energy transfer
Reference: PMID 25799564

Subunits (2):
- ADRA1B (adrenoceptor alpha 1B): Alpha-1B adrenergic receptor
- RAB9A (RAB9A, member RAS oncogene family): Ras-related protein Rab-9A
